EMD: innate immunity interactions
Curated in InnateDB. Organism: Homo sapiens.

- RNF2 (RING1B) physically associates with EMD (physical association). anti bait coimmunoprecipitation, epithelial cell, prostate gland, PMID 24457600
- SUZ12 physically associates with EMD (physical association). anti bait coimmunoprecipitation, epithelial cell, prostate gland, PMID 24457600